Pathway figure: Overexpression of E2F-2 abolishes the PPP-mediated inhibition of terminal differentiation in Gata1S310A erythroid cells ex vivo
Paper: Erythropoietin and IGF-1 signaling synchronize cell proliferation and maturation during erythropoiesis. Zahra Kadri, et al. Genes Dev. 2015 Dec 15;29(24):2603-2616. PMC4699388, F7
Candidate Homo sapiens genes, from OCR of the figure and alias matching: EPO, ING1, IGF1R, IGF1, AHSP, ALAS2
Candidate Mus musculus genes, from OCR of the figure and alias matching: Epo, Epor, Ing1, Ahsp, Alas2

Caption: Overexpression of E2F-2 abolishes the PPP-mediated inhibition of terminal differentiation in Gata1S310A erythroid cells ex vivo. (A) Quantitative RT–PCR (qRT–PCR) studies: Primary erythroid cultures of cells derived from the bone marrow of Gata1 and Gata1S310A mice were expanded; transduced with various shRNAs, as indicated (sh-X), on day 2; selected by puromycin treatment on day 5; and transferred to differentiation medium on day 6. Total mRNA was isolated after 3 d of differentiation, and qRT–PCR was performed. (B) Ter119 (X-axis) and CD71 (Y-axis) FACS analysis of the living cell population as described in A. Numbers show the percentage of cells within a particular region. (C) Schematic model of the coordination of cell proliferation and maturation during erythropoiesis: The sequestration of E2F-2 by GATA-1/pRb slows progression through the G1/S phase of the cell cycle, allowing the differentiation program to start (). Phosphorylation of GATA-1 by AKT increases its affinity for FOG-1, leading to the dissociation of GATA-1 from the pRb/E2F complex. Consequently, changes to the nuclear concentration of GATA-1/FOG-1 modulate erythroid gene transcription and result in the release of E2F-2 after pRb phosphorylation and the promotion of cell division. Our data suggest that the GATA-1S310A mutation impairs the capacity of FOG-1 to dissociate the GATA-1S310A/pRb/E2F-2 complex, thus promoting E2F-2 sequestration and inhibiting cell proliferation. The IGF-1R pathway counteracts E2F-2 sequestration by stimulating E2F-2 expression. Numbers 1–7 correspond to references as follows: (1) , (2) , (3) , (4) , (5) , (6) , and (7) .
